Reaction: Cyanide + Thiosulfate <-> Sulfite + Thiocyanate (SABIO-RK)

Arabidopsis thaliana: thiosulfate sulfurtransferase (EC 2.8.1.1), STR1 (O64530). Source: Plant mercaptopyruvate sulfurtransferases: molecular cloning, subcellular localization and enzymatic activities (PMID 10951223).
  Thiosulfate + Cyanide => Thiocyanate + Sulfite; rate law Michaelis-Menten; recombinant; 30 °C; Km(Thiosulfate) 0.0017 M, concentration(Cyanide) 0.05 M, kcat 2.167 s^-1
Arabidopsis thaliana: thiosulfate sulfurtransferase (EC 2.8.1.1), STR1 (O64530). Source: Identification and characterization of single-domain thiosulfate sulfurtransferases from Arabidopsis thaliana (PMID 12482606).
  Thiosulfate + Cyanide => Thiocyanate + Sulfite; rate law Michaelis-Menten; recombinant; pH 9, 37 °C; concentration(unknown compound) 0.001 mg/ml, concentration(Cyanide) 0.06 M, kcat/Km(Thiosulfate) 4300 M^-1 s^-1, concentration(Thiosulfate) 5e-05 to 0.05 M, Km(Thiosulfate) 0.0007 M, kcat 2.8 s^-1
Arabidopsis thaliana: thiosulfate sulfurtransferase (EC 2.8.1.1), STR2 (Q24JL3). Source: Plant mercaptopyruvate sulfurtransferases: molecular cloning, subcellular localization and enzymatic activities (PMID 10951223).
  Thiosulfate + Cyanide => Thiocyanate + Sulfite; rate law Michaelis-Menten; recombinant; 30 °C; Km(Thiosulfate) 0.0054 M, kcat 0.08833 s^-1, concentration(Cyanide) 0.05 M
Arabidopsis thaliana: thiosulfate sulfurtransferase (EC 2.8.1.1), STR16 (Q39129). Source: Identification and characterization of single-domain thiosulfate sulfurtransferases from Arabidopsis thaliana (PMID 12482606).
  Thiosulfate + Cyanide => Thiocyanate + Sulfite; rate law Michaelis-Menten; recombinant; pH 9, 37 °C; Km(Thiosulfate) 0.0074 M, kcat 4 s^-1, kcat/Km(Thiosulfate) 500 M^-1 s^-1, concentration(Cyanide) 0.06 M, concentration(unknown compound) 0.001 mg/ml, concentration(Thiosulfate) 5e-05 to 0.05 M
Arabidopsis thaliana: thiosulfate sulfurtransferase (EC 2.8.1.1), STR18 (Q9FKW8). Source: Identification and characterization of single-domain thiosulfate sulfurtransferases from Arabidopsis thaliana (PMID 12482606).
  Thiosulfate + Cyanide => Sulfite + Thiocyanate; rate law Michaelis-Menten; recombinant; pH 9, 37 °C; concentration(Cyanide) 0.06 M, kcat 10.7 s^-1, concentration(unknown compound) 0.001 mg/ml, Km(Thiosulfate) 0.0011 M, concentration(Thiosulfate) 5e-05 to 0.05 M, kcat/Km(Thiosulfate) 9700 M^-1 s^-1
Escherichia coli: thiosulfate sulfurtransferase (EC 2.8.1.1), pspE (P23857). Source: PspE (phage-shock protein E) of Escherichia coli is a rhodanese (PMID 11997041).
  Thiosulfate + Cyanide => Thiocyanate + Sulfite; rate law Ping Pong; recombinant; pH 8.6, 25 °C; concentration(unknown compound) 0.0006 mg/ml, Km(Thiosulfate) 0.0046 ± 0.0008 M, concentration(Thiosulfate) 0.001 to 0.05 M, Km(Cyanide) 0.027 ± 0.004 M, concentration(Cyanide) 0.005 to 0.03 M
Escherichia coli: thiosulfate sulfurtransferase (EC 2.8.1.1), pspE (P23857). Source: Biochemical and Genetic Characterization of PspE and GlpE, Two Single-domain Sulfurtransferases of Escherichia coli (PMID 19088907).
  Thiosulfate + Cyanide => Sulfite + Thiocyanate; activated by Cysteine; rate law Ping Pong; recombinant; pH 8.6, 25 °C; concentration(Cysteine) 0.001 M, kcat 64 s^-1, concentration(Cyanide) 0.008 to 0.06 M, concentration(Thiosulfate) 0.0005 to 0.005 M, Vmax 0.006833 mol s^-1 g^-1, Km(Thiosulfate) 0.0027 M, Km(Cyanide) 0.032 M, concentration(unknown compound) 0.00126 mg/ml
  Thiosulfate + Cyanide => Thiocyanate + Sulfite; inhibited by Sodium sulfate
  Thiosulfate + Cyanide => Thiocyanate + Sulfite; inhibited by NaCl
Homo sapiens: thiosulfate sulfurtransferase (EC 2.8.1.1).
  Cyanide + Thiosulfate => Thiocyanate + Sulfite; recombinant; pH 8.6; Km(Cyanide) 0.00028 M, Km(Thiosulfate) 0.00025 M, concentration(Thiosulfate) 0.05 M, concentration(Cyanide) 0.05 M
Mus musculus: thiosulfate sulfurtransferase (EC 2.8.1.1), Tst (P52196). Source: Isolation and partial purification of mitochondrial and cytosolic rhodanese from liver of normal and p-dimethylaminoazobenzene treated mice (PMID 7641082).
  Cyanide + Thiosulfate => Thiocyanate + Sulfite; tissue liver; rate law Michaelis-Menten; pH 6.5, 37 °C; concentration(Cyanide) 0.0005 to 0.1 M, Km(Cyanide) 0.00679 M, concentration(Thiosulfate) 0.05 M
  Cyanide + Thiosulfate => Sulfite + Thiocyanate; tissue liver; rate law Michaelis-Menten; pH 6.5, 37 °C; concentration(Cyanide) 0.0005 to 0.1 M, concentration(Thiosulfate) 0.05 M, Km(Cyanide) 0.00637 M
  Thiosulfate + Cyanide => Sulfite + Thiocyanate; tissue liver; rate law Michaelis-Menten; pH 6.5, 37 °C; Km(Cyanide) 0.00111 M, concentration(Thiosulfate) 0.05 M, concentration(Cyanide) 0.0005 to 0.1 M
  Cyanide + Thiosulfate => Sulfite + Thiocyanate; tissue liver; rate law Michaelis-Menten; pH 6.5, 37 °C; concentration(Thiosulfate) 0.05 M, concentration(Cyanide) 0.0005 to 0.1 M, Km(Cyanide) 0.00061 M
  Cyanide + Thiosulfate => Thiocyanate + Sulfite; tissue liver; rate law Michaelis-Menten; pH 6.5, 37 °C; concentration(Thiosulfate) 0.0005 to 0.3 M, concentration(Cyanide) 0.05 M, Km(Thiosulfate) 0.06566 M
  Cyanide + Thiosulfate => Thiocyanate + Sulfite; tissue liver; rate law Michaelis-Menten; pH 6.5, 37 °C; Km(Thiosulfate) 0.19 M, concentration(Thiosulfate) 0.0005 to 0.3 M, concentration(Cyanide) 0.05 M
  Thiosulfate + Cyanide => Thiocyanate + Sulfite; tissue liver; rate law Michaelis-Menten; pH 6.5, 37 °C; concentration(Thiosulfate) 0.0005 to 0.3 M, Km(Thiosulfate) 0.00458 M, concentration(Cyanide) 0.05 M
  Thiosulfate + Cyanide => Thiocyanate + Sulfite; tissue liver; rate law Michaelis-Menten; pH 6.5, 37 °C; concentration(Cyanide) 0.05 M, concentration(Thiosulfate) 0.0005 to 0.3 M, Km(Thiosulfate) 0.03175 M
Rattus norvegicus: thiosulfate sulfurtransferase (EC 2.8.1.1).
  Thiosulfate + Cyanide => Sulfite + Thiocyanate; recombinant; pH 5, 25 °C; kcat/Km(Thiosulfate) 1.833e+05 ± 1.667e+04 M^-1 s^-1, concentration(Thiosulfate) 0 to 0.06 M, Km(Thiosulfate) 0.0044 ± 0.0003 M, concentration(Cyanide) 0.06 M, kcat 766.7 ± 16.67 s^-1
  Thiosulfate + Cyanide => Thiocyanate + Sulfite; pH 5, 25 °C; kcat/Km(Thiosulfate) 125 ± 1.667 M^-1 s^-1, kcat 9 ± 0.1667 s^-1, concentration(Cyanide) 0.06 M, concentration(Thiosulfate) 0 to 0.06 M, Km(Thiosulfate) 0.073 ± 0.002 M
Rattus norvegicus: thiosulfate sulfurtransferase (EC 2.8.1.1), Tst (P24329). Source: Cytosolic mercaptopyruvate sulfurtransferase is evolutionarily related to mitochondrial rhodanese. Striking similarity in active site amino acid sequence and the increase in the mercaptopyruvate sulfurtransferase activity of rhodanese by site-directed mutagenesis (PMID 7608189).
  Thiosulfate + Cyanide => Thiocyanate + Sulfite; tissue liver; kcat/Km(Thiosulfate) 6e+04 ± 3333 M^-1 s^-1, kcat 400 ± 33.33 s^-1, concentration(Thiosulfate) 0 to 0.06 M, Km(Thiosulfate) 0.0072 ± 0.0004 M, concentration(Cyanide) 0.06 M
  Thiosulfate + Cyanide => Thiocyanate + Sulfite; tissue liver; Km(Thiosulfate) 0.074 ± 0.004 M, concentration(Thiosulfate) 0 to 0.06 M, kcat/Km(Thiosulfate) 1650 ± 66.67 M^-1 s^-1, kcat 121.7 ± 1.667 s^-1, concentration(Cyanide) 0.06 M
Rattus norvegicus: thiosulfate sulfurtransferase (EC 2.8.1.1), Mpst (P97532). Source: Role of amino acid residues in th active site of rat liver Mercaptopyruvate Sulfurtransferase- cDNA cloning, overexpression, and site-directed mutagenesis (PMID 8910318).
  Cyanide + Thiosulfate => Sulfite + Thiocyanate; tissue liver; recombinant; pH 5, 25 °C; concentration(Thiosulfate) 0 to 0.06 M, Km(Thiosulfate) 0.062 ± 0.007 M, kcat 9.333 ± 0.8333 s^-1, concentration(Cyanide) 0.06 M, kcat/Km(Thiosulfate) 150 ± 3.333 M^-1 s^-1
  Cyanide + Thiosulfate => Thiocyanate + Sulfite; tissue liver; Km(Thiosulfate) 0.34 ± 0.04 M, concentration(Cyanide) 0.06 M, concentration(Thiosulfate) 0 to 0.06 M, kcat/Km(Thiosulfate) 5.333 ± 0.1667 M^-1 s^-1, kcat 1.833 ± 0.3333 s^-1
  Thiosulfate + Cyanide => Thiocyanate + Sulfite; tissue liver; concentration(Thiosulfate) 0 to 0.06 M, kcat/Km(Thiosulfate) 1483 ± 83.33 M^-1 s^-1, Km(Thiosulfate) 0.0047 ± 0.0003 M, concentration(Cyanide) 0.06 M, kcat 6.833 ± 0.1667 s^-1
  Thiosulfate + Cyanide => Thiocyanate + Sulfite; tissue liver; Km(Thiosulfate) 0.055 ± 0.003 M, kcat 4 ± 0.1667 s^-1, concentration(Cyanide) 0.06 M, kcat/Km(Thiosulfate) 73.33 ± 6.667 M^-1 s^-1, concentration(Thiosulfate) 0 to 0.06 M